Curated lipid reactions of one Drosophila melanogaster enzyme (SwissLipids):

1. 1 O2 + 1 H+ + 1 cholesterol + 1 NADPH => 1 cholesta-5,7-dien-3beta-ol + 1 NADP+ + 2 H2O (RHEA:45025)

Name of this entry: nvd (Cholesterol 7-desaturase nvd, Q1JUZ1), Drosophila melanogaster.